Pathway: protein lipoylation via exogenous pathway
Organism: Saccharomyces cerevisiae (strain ATCC 204508 / S288c) (Baker's yeast)

Class: Protein modification

Sub-pathway: protein N(6)-(lipoyl)lysine from lipoate
Step 1 of 2: Putative lipoate-protein ligase A, gene AIM22 (YJL046W), UniProt P47051, EC 6.3.1.20
  L-lysyl-[lipoyl-carrier protein] + (R)-lipoate + ATP = N(6)-[(R)-lipoyl]-L-lysyl-[lipoyl-carrier protein] + AMP + diphosphate + H(+) [RHEA:49288]
  Function: Catalyzes both the ATP-dependent activation of exogenously supplied lipoate to lipoyl-AMP and the transfer of the activated lipoyl onto the lipoyl domains of lipoate-dependent enzymes.
Step 2 of 2: Putative lipoate-protein ligase A, gene AIM22 (YJL046W), UniProt P47051, EC 6.3.1.20
  L-lysyl-[lipoyl-carrier protein] + (R)-lipoate + ATP = N(6)-[(R)-lipoyl]-L-lysyl-[lipoyl-carrier protein] + AMP + diphosphate + H(+) [RHEA:49288]
  Function: Catalyzes both the ATP-dependent activation of exogenously supplied lipoate to lipoyl-AMP and the transfer of the activated lipoyl onto the lipoyl domains of lipoate-dependent enzymes.
